Therapeutic potential of mesenchymal stem cells in ocular degenerative disorders
Therapeutic potential of mesenchymal stem cells in ocular degenerative disorders. Yi Xiang, et al. J Transl Med. 2026;24(NA). PMC13041465, F3

Mechanisms of action of MSC in AMD: MSC exosomes can slow down RPE injury by regulating the Nrf2/Keap1 signaling pathway; MSC-derived exosomes can inhibit inflammatory responses through the mitogen-activated protein kinase (MAPK) signaling pathway; and MSCs can inhibit the expression of NLRP3 inflammatory vesicles and delay RPE cell death through the NF-κB signaling pathway

Possible Homo sapiens genes, matched automatically to the figure's text: GRB2, RPE, MYD88, KEAP1, TNF
